Cyclooxygenase pathway 1 (Mouse)
Organism: Mus musculus
Type: Gene Ontology causal activity model
Sourced from: gomodel:R-HSA-197264

Steps, upstream to downstream:
1. nicotinamide N-methyltransferase activity, enabled by Nnmt [mutant phenotype: PMID 24717514]
   occurs in: cytosol [PMID 9464457]
   part of: NAD+ catabolic process [PMID 24717514]
   primary input: nicotinamide
   primary output: 1-methylnicotinamide
   positively regulates (+) step 2 (Ptgs2 prostaglandin-endoperoxide synthase activity) [sequence orthology: PMID 17641676]

2. prostaglandin-endoperoxide synthase activity, enabled by Ptgs2 [direct assay: PMID 1339449]
   arachidonate => prostaglandin H2(1-)
   occurs in: endoplasmic reticulum lumen [PMID 1339449]
   part of: cyclooxygenase pathway [PMID 17328923, PMID 19357295]

3. prostaglandin-I synthase activity, enabled by Ptgis [mutant phenotype: PMID 33582554]
   occurs in: endoplasmic reticulum lumen [PMID 12403673]
   part of: cyclooxygenase pathway [PMID 17328923]
   primary input: prostaglandin H2(1-)
   primary output: prostaglandin I2(1-)

4. NAD+ catabolic process
   positively regulates (+) step 5 (cyclooxygenase pathway) [sequence orthology: PMID 17641676]

5. cyclooxygenase pathway
   primary output: prostaglandin I2(1-) [PMID 17328923]

Gene products: Nnmt, Ptgis, Ptgs2